# proteasome 20S subunit beta 9
Class: enzyme
Family: T1: Proteasome
Genes: human PSMB9; mouse Psmb9; rat Psmb9

Ligands:
1. zetomipzomib (inhibitor, inhibition; pIC50 6.9; human; PMID 30380863)
2. zetomipzomib (inhibitor, inhibition; pIC50 6.8; mouse; PMID 30380863)